MNXR133677: carbonyl reductase (NADPH)

Reaction: Unknown + NADP(+) = daunorubicin + NADPH
Not balanced or not checked.
Compounds:
- Unknown (MNXM1104963; sabiorkM:7)
- NADP(+) (MNXM5; chebi:58349), C21H25N7O17P3, charge -3, SMILES NC(=O)C1=CC=C[N+]([C@@H]2O[C@H](COP(=O)([O-])OP(=O)([O-])OC[C@H]3O[C@@H](N4C=NC5=C4N=CN=C5N)[C@H](OP(=O)([O-])[O-])[C@@H]3O)[C@@H](O)[C@H]2O)=C1
- daunorubicin (MNXM734767; chebi:64677), C27H30NO10, charge 1, SMILES COC1=C2C(=O)C3=C(O)C4=C(C[C@@](O)(C(C)=O)C[C@@H]4O[C@H]4C[C@H]([NH3+])[C@H](O)[C@H](C)O4)C(O)=C3C(=O)C2=CC=C1
- NADPH (MNXM738702; chebi:57783), C21H26N7O17P3, charge -4, SMILES NC(=O)C1=CN([C@@H]2O[C@H](COP(=O)([O-])OP(=O)([O-])OC[C@H]3O[C@@H](N4C=NC5=C4N=CN=C5N)[C@H](OP(=O)([O-])[O-])[C@@H]3O)[C@@H](O)[C@H]2O)C=CC1
EC numbers: 1.1.1.184 (carbonyl reductase (NADPH)); 1.1.1.188 (prostaglandin-F synthase)

The same reaction in each source database:
- SABIO-RK 8084: H+ + NADPH + Daunorubicin = Unknown + NADP+
